OptFlux repository model iBif452: Fe+
Organism: an organism that the file does not name
4 reactions and 3 genes.

1. iron (II) transport via ABC system (periplasm)
   ATP_C10H16N5O13P3 [cytosol] + H2O_H2O [cytosol] + Fe2+_Fe [extraorganism] → ADP_C10H15N5O10P2 [cytosol] + H+ [cytosol] + Phosphate_H3O4P [cytosol] + Fe2+_Fe [cytosol]
   Genes: BIFADO_00962

2. iron (III) transport via ABC system (periplasm to cytoplasm), EC 3.6.3.30
   ATP_C10H16N5O13P3 [cytosol] + H2O_H2O [cytosol] + Fe3+_Fe [extraorganism] → ADP_C10H15N5O10P2 [cytosol] + H+ [cytosol] + Phosphate_H3O4P [cytosol] + Fe3+_Fe [cytosol]
   Genes: BIFADO_00962

3. iron (II) transport in via proton symport (periplasm)
   H+ [extraorganism] + Fe3+_Fe [extraorganism] → H+ [cytosol] + Fe3+_Fe [cytosol]
   Genes: BIFADO_00280

4. iron (II) transport in via proton symport (periplasm)
   H+ [extraorganism] + Fe2+_Fe [extraorganism] → H+ [cytosol] + Fe2+_Fe [cytosol]
   Genes: BIFADO_01558

Genes: BIFADO_00962, BIFADO_00280, BIFADO_01558